Regulon: MotR regulon
Species: Escherichia coli K-12 MG1655
Database: RegulonDB 14.5
Encoded by: motR
Also called: MotR
Regulator type: small RNA
Targets: 12 genes (12 activated, 0 repressed, 0 both)
Sequences: binding site in capitals, flanks in lower case

Regulated transcription units and genes:
- fliC: fliC, flagellar filament structural protein
    activator, site gattgctaacCGTTTCACCTCtaacattaaa at 161.0 from the first gene; weak evidence (inferred by computational analysis; inferred from expression pattern; inferred from high throughput direct assay). PMID 37843988
- rpsJ-rplCDWB-rpsS-rplV-rpsC-rplP-rpmC-rpsQ: rpsJ, 30S ribosomal subunit protein S10; rplC, 50S ribosomal subunit protein L3; rplD, 50S ribosomal subunit protein L4; rplW, 50S ribosomal subunit protein L23; rplB, 50S ribosomal subunit protein L2; rpsS, 30S ribosomal subunit protein S19; rplV, 50S ribosomal subunit protein L22; rpsC, 30S ribosomal subunit protein S3; rplP, 50S ribosomal subunit protein L16; rpmC, 50S ribosomal subunit protein L29; rpsQ, 30S ribosomal subunit protein S17
    activator, site acgcaaagagCGCTTCACTGTtctgatctcc at 146.0 from the first gene; weak evidence (inferred by computational analysis; inferred from expression pattern; inferred from physical interaction; inferred from high throughput direct assay). PMID 37843988
